GTF2H1
Organism: Homo sapiens

Complexes listed under this subunit:
1. GTF2H1, XPC [PDB; PDB:2rvb]
2. GTF2H1, TFDP1 [PDB; PDB:5gow]
3. GTF2H1, UVSSA [PDB; PDB:5xv8]
4. GTF2E1, GTF2H1 [PDB; PDB:2rnr]
5. GTF2H1, GTF2H2, GTF2H3, GTF2H5, GTF2H4 [KEGG-MEDICUS]
6. HT_SC_Cluster183: GTF2H1, GTF2H2, GTF2H3, GTF2H2C [Compleat]
7. core TFIIH: ERCC2, GTF2H1, GTF2H2, GTF2H3, GTF2H2C, GTF2H5, GTF2H4 [Compleat; PMID 8269516, 15220919, 14500720]